MNXR118700: reaction in the MetaNetX namespace

Reaction: NADH (MNXM10) + 2-benzyl-3-oxobutanedioate (MNXM147721) + 3 H(+) (MNXM1) = 3-Benzylmalic acid (MNXM146504) + NAD(+) (MNXM8)
Mass and charge balanced.
Compounds:
- NADH (MNXM10; chebi:57945), C21H27N7O14P2, charge -2, SMILES NC(=O)C1=CN([C@@H]2O[C@H](COP(=O)([O-])OP(=O)([O-])OC[C@H]3O[C@@H](N4C=NC5=C4N=CN=C5N)[C@H](O)[C@@H]3O)[C@@H](O)[C@H]2O)C=CC1
- 2-benzyl-3-oxobutanedioate (MNXM147721; metacycM:CPD-15325), C11H8O5, charge -2, SMILES O=C([O-])C(=O)C(CC1=CC=CC=C1)C(=O)[O-]
- H(+) (MNXM1; mnx:PROTON), H, charge 1, SMILES [H+]
- 3-Benzylmalic acid (MNXM146504; chebi:179102), C11H12O5, charge 0, SMILES O=C(O)C(O)C(CC1=CC=CC=C1)C(=O)O
- NAD(+) (MNXM8; chebi:57540), C21H26N7O14P2, charge -1, SMILES NC(=O)C1=CC=C[N+]([C@@H]2O[C@H](COP(=O)([O-])OP(=O)([O-])OC[C@H]3O[C@@H](N4C=NC5=C4N=CN=C5N)[C@H](O)[C@@H]3O)[C@@H](O)[C@H]2O)=C1

The same reaction in each source database:
- MetaCyc RXN-14464: 2-benzyl-3-hydroxybutanedioate + NAD+ => 2-benzyl-3-oxobutanedioate + NADH + H+
- ModelSEED rxn46258: NAD + 3-Benzylmalic acid = NADH + H+ + 2-benzyl-3-oxobutanedioate
